A KEGG ortholog group

Functional classification
- KEGG Orthology (KO) > Not Included in Pathway or Brite > Unclassified: metabolism > Enzymes with EC numbers
- Enzymes > 3. Hydrolases > 3.2  Glycosylases > 3.2.1  Glycosidases, i.e. enzymes that hydrolyse O- and S-glycosyl compounds > 3.2.1.154  this ortholog

This ortholog is fructan beta-(2,6)-fructosidase.
KEGG ortholog K20849
EC: 3.2.1.154

Cross-references
- COG: COG1621
- GO: 0033949
- CAZy: GH32

References
- Van den Ende W et al. Unexpected presence of fructan 6-exohydrolases (6-FEHs) in non-fructan plants: characterization, cloning, mass mapping and functional analysis of a novel "cell-wall invertase-like" specific 6-FEH from sugar beet (Beta vulgaris L.). Plant J 36:697-710 (2003) doi:10.1046/j.1365-313X.2003.01912.x
